MNXR201195: reaction in the MetaNetX namespace

Reaction: a 2'-deoxycytidine in DNA + S-adenosyl-L-methionine + ATP + H2O = a 5-methyl-2'-deoxycytidine in DNA + S-adenosyl-L-homocysteine + ADP + phosphate
Not balanced or not checked.
Compounds:
- a 2'-deoxycytidine in DNA (MNXM1090307; rheaG:11369)
- S-adenosyl-L-methionine (MNXM1363767; chebi:59789), C15H23N6O5S, charge 1, SMILES C[S+](CC[C@H]([NH3+])C(=O)[O-])C[C@H]1O[C@@H](N2C=NC3=C2N=CN=C3N)[C@H](O)[C@@H]1O
- ATP (MNXM3; chebi:30616), C10H12N5O13P3, charge -4, SMILES NC1=NC=NC2=C1N=CN2[C@@H]1O[C@H](COP(=O)([O-])OP(=O)([O-])OP(=O)([O-])[O-])[C@@H](O)[C@H]1O
- H2O (WATER; mnx:WATER), H2O, charge 0, SMILES [H]O[H]
- a 5-methyl-2'-deoxycytidine in DNA (MNXM1090308; rheaG:11370)
- S-adenosyl-L-homocysteine (MNXM1102167; chebi:57856), C14H20N6O5S, charge 0, SMILES NC1=NC=NC2=C1N=CN2[C@@H]1O[C@H](CSCC[C@H]([NH3+])C(=O)[O-])[C@@H](O)[C@H]1O
- ADP (MNXM40333; chebi:456216), C10H12N5O10P2, charge -3, SMILES NC1=NC=NC2=C1N=CN2[C@@H]1O[C@H](COP(=O)([O-])OP(=O)([O-])[O-])[C@@H](O)[C@H]1O
- phosphate (MNXM9; chebi:43474), HO4P, charge -2, SMILES [H]OP(=O)([O-])[O-]

The same reaction in each source database:
- Rhea 68984: a 2'-deoxycytidine in DNA + S-adenosyl-L-methionine + ATP + H2O = a 5-methyl-2'-deoxycytidine in DNA + S-adenosyl-L-homocysteine + ADP + phosphate + 2 H(+)
